Curated chemical-gene interactions, Comparative Toxicogenomics Database
Organism: Mus musculus

Interactions in context:
- the compound inhibits the reaction [Tobacco Smoke Pollution results in increased expression of MMP9 protein] (PMID 23359665)

Effects on cell and tissue processes:
- the compound inhibits the reaction [Tobacco Smoke Pollution results in increased positive regulation of neutrophil extravasation], in Lung, Neutrophils (PMID 23359665)

Compound: solithromycin (MeSH C547755)
